# Cucurbitacin C
KEGG compound C08795

## Properties
Formula: C32H48O8
Exact mass: 560.3349
Mol weight: 560.72

## Reactions
Deacetylcucurbitacin C + Acetyl-CoA <=> Cucurbitacin C + CoA (R12845, EC 2.3.1.-)

## Pathways
Biosynthesis of various alkaloids (map00996)
Biosynthesis of secondary metabolites (map01110)

## Classification
Lipids > ST  Sterol lipids > ST01 Sterols > ST0101 Cholesterol and derivatives
Phytochemical compounds > Terpenoids > Triterpenoids (C30) > Cucurbitanes
Secondary metabolites in pathway maps [br08011.html] > Biosynthetic pathways and modules of secondary metabolites

## Cross-references
CAS: 5988-76-1
PubChem: 10988
LIPIDMAPS: LMST01010105
KNApSAcK: C00003684
NIKKAJI: J8.327E
